Equation: all-trans-retinol + an acyl-CoA = an all-trans-retinyl ester + CoA
Participants:
- all-trans-retinol: CHEBI:17336; formula C20H30O, charge 0; SMILES CC1=C(/C=C/C(C)=C/C=C/C(C)=C/CO)C(C)(C)CCC1
- an acyl-CoA [acyl-CoA(4−)]: CHEBI:58342; formula C22H31N7O17P3SR, charge -4; SMILES [1*]C(=O)SCCNC(=O)CCNC(=O)[C@H](O)C(C)(C)COP(=O)([O-])OP(=O)([O-])OC[C@H]1O[C@@H](n2cnc3c(N)ncnc32)[C@H](O)[C@@H]1OP(=O)([O-])[O-]
- an all-trans-retinyl ester [all-trans-retinyl ester]: CHEBI:63410; formula C21H29O2R, charge 0; SMILES *C(=O)OC/C=C(C)/C=C/C=C(C)/C=C/C1=C(C)CCCC1(C)C
- CoA [coenzyme A(4−)]: CHEBI:57287; formula C21H32N7O16P3S, charge -4; SMILES CC(C)(COP(=O)([O-])OP(=O)([O-])OC[C@H]1O[C@@H](n2cnc3c(N)ncnc32)[C@H](O)[C@@H]1OP(=O)([O-])[O-])[C@@H](O)C(=O)NCCC(=O)NCCS
Reaction SMILES (left to right): CC1=C(/C=C/C(C)=C/C=C/C(C)=C/CO)C(C)(C)CCC1.[1*]C(=O)SCCNC(=O)CCNC(=O)[C@H](O)C(C)(C)COP(=O)([O-])OP(=O)([O-])OC[C@H]1O[C@@H](N2C=NC3=C2N=CN=C3N)[C@H](O)[C@@H]1OP(=O)([O-])[O-]>>*C(=O)OC/C=C(C)/C=C/C=C(C)/C=C/C1=C(C)CCCC1(C)C.CC(C)(COP(=O)([O-])OP(=O)([O-])OC[C@H]1O[C@@H](N2C=NC3=C2N=CN=C3N)[C@H](O)[C@@H]1OP(=O)([O-])[O-])[C@@H](O)C(=O)NCCC(=O)NCCS
Status: approved, chemically balanced.
General form of 2 reaction(s):
- all-trans-retinol + hexadecanoyl-CoA = all-trans-retinyl hexadecanoate + CoA (RHEA:38175)
- all-trans-retinol + tetradecanoyl-CoA = all-trans-retinyl tetradecanoate + CoA (RHEA:55284)

Enzymes curated in Swiss-Prot (17 proteins, 9 organisms):
- Homo sapiens (Human): DGAT1 (O75907; physiological direction left-to-right; experimental; PMID:16214399); PNPLA4 (P41247; physiological direction left-to-right; experimental; PMID:15955102); AWAT2 (Q6E213; physiological direction left-to-right; experimental; PMID:16106050, PMID:24799687); DGAT2 (Q96PD7; physiological direction left-to-right; experimental; PMID:16214399)
- Mus musculus (Mouse): Awat2 (Q6E1M8; physiological direction left-to-right; experimental; PMID:28096191); Dgat2 (Q9DCV3; physiological direction left-to-right); Dgat1 (Q9Z2A7; physiological direction left-to-right; experimental; PMID:19028692, PMID:20876538)
- Bos taurus (Bovine): DGAT2 (Q70VZ8; physiological direction left-to-right; by similarity); DGAT1 (Q8MK44; physiological direction left-to-right; by similarity)
- Chlorocebus aethiops (Green monkey) (Cercopithecus aethiops): DGAT1 (Q9GMF1; physiological direction left-to-right; by similarity)
- Danio rerio (Zebrafish) (Brachydanio rerio): dgat2 (Q4V9F0; physiological direction left-to-right; by similarity)
- Dictyostelium discoideum (Social amoeba): dgat2 (Q54GC1; physiological direction left-to-right; by similarity); dgat1 (Q55BH9; physiological direction left-to-right; by similarity)
- Rattus norvegicus (Rat): Dgat2 (Q5FVP8; physiological direction left-to-right; by similarity); Dgat1 (Q9ERM3; physiological direction left-to-right; by similarity)
- Xenopus laevis (African clawed frog): dgat2 (Q6PAZ3; physiological direction left-to-right; by similarity)
- Xenopus tropicalis (Western clawed frog) (Silurana tropicalis): dgat2 (Q6P342; physiological direction left-to-right; by similarity)

Literature: PMID:16214399, PMID:6826734, PMID:16106050, PMID:16054134, PMID:7061433

Enzyme classification: EC 2.3.1.76, retinol O-fatty-acyltransferase
Gene Ontology function: GO:0050252 retinol O-fatty-acyltransferase activity
Cross-references: MetaCyc RETINOL-O-FATTY-ACYLTRANSFERASE-RXN; KEGG R02366
Rhea entry RHEA:11488.
